Organism: Rhodopseudomonas palustris (strain TIE-1)

Sub-pathway: protein N(6)-(lipoyl)lysine from octanoyl-[acyl-carrier-protein]
Step 1 of 2: Octanoyltransferase, gene lipB (Rpal_3579), UniProt B3QAV6, EC 2.3.1.181
  octanoyl-[ACP] + L-lysyl-[protein] = N(6)-octanoyl-L-lysyl-[protein] + holo-[ACP] + H(+) [RHEA:17665]
  Location: Cytoplasm
  Evidence for the pathway: by sequence model
Step 2 of 2: Lipoyl synthase, gene lipA (Rpal_2857), UniProt B3QIL2, EC 2.8.1.8
  [[Fe-S] cluster scaffold protein carrying a second [4Fe-4S](2+) cluster] + N(6)-octanoyl-L-lysyl-[protein] + 2 oxidized [2Fe-2S]-[ferredoxin] + 2 S-adenosyl-L-methionine + 4 H(+) = [[Fe-S] cluster scaffold protein] + N(6)-[(R)-dihydrolipoyl]-L-lysyl-[protein] + 4 Fe(3+) + 2 hydrogen sulfide + 2 5'-deoxyadenosine + 2 L-methionine + 2 reduced [2Fe-2S]-[ferredoxin] [RHEA:16585]
  Cofactors: [4Fe-4S] cluster
  Location: Cytoplasm
  Function: Catalyzes the radical-mediated insertion of two sulfur atoms into the C-6 and C-8 positions of the octanoyl moiety bound to the lipoyl domains of lipoate-dependent enzymes, thereby converting the octanoylated domains into lipoylated derivatives.
  Evidence for the pathway: by sequence model

Pathway: protein lipoylation via endogenous pathway (protein modification) in Rhodopseudomonas palustris (strain TIE-1).
